A biochemical reaction

## Equation
(24R,25R)-3alpha,7alpha,12alpha,24-Tetrahydroxy-5beta-cholestanoyl-CoA + NAD+ <=> 3alpha,7alpha,12alpha-Trihydroxy-5beta-24-oxocholestanoyl-CoA + NADH + H+

## Compounds
NAD+ (C00003, C21H28N7O14P2)
NADH (C00004, C21H29N7O14P2)
H+ (C00080, H)
3alpha,7alpha,12alpha-Trihydroxy-5beta-24-oxocholestanoyl-CoA (C05467, C48H78N7O21P3S)
(24R,25R)-3alpha,7alpha,12alpha,24-Tetrahydroxy-5beta-cholestanoyl-CoA (C15614, C48H80N7O21P3S)

## Substrate-product pairs
3alpha,7alpha,12alpha-Trihydroxy-5beta-24-oxocholestanoyl-CoA / (24R,25R)-3alpha,7alpha,12alpha,24-Tetrahydroxy-5beta-cholestanoyl-CoA (RC00089)

## Pathways
Primary bile acid biosynthesis (map00120)
Metabolic pathways (map01100)

## Modules
Bile acid biosynthesis, cholesterol => cholate/chenodeoxycholate (M00104)
beta-Oxidation, peroxisome, tri/dihydroxycholestanoyl-CoA => choloyl/chenodeoxycholoyl-CoA (M00862)

The reaction described above: (24R,25R)-3alpha,7alpha,12alpha,24-tetrahydroxy-5beta-cholestanoyl-CoA:NAD+ oxidoreductase
KEGG reaction R04812

## Enzymes
(EC 1.1.1.-)

## Orthologs
(3R)-3-hydroxyacyl-CoA dehydrogenase / 3a,7a,12a-trihydroxy-5b-cholest-24-enoyl-CoA hydratase / enoyl-CoA hydratase 2 (HSD17B4, K12405): human HSD17B4

## References
Russell DW. The enzymes, regulation, and genetics of bile acid synthesis. Annu Rev Biochem 72:137-74 (2003) PMID:12543708
Kurosawa T et al. Conjugation reactions catalyzed by bifunctional proteins related to beta-oxidation in bile acid biosynthesis. Steroids 66:107-14 (2001) PMID:11146090
